Curated chemical-gene interactions, Comparative Toxicogenomics Database
Organism: Pseudopleuronectes americanus

Interactions in context:
- SLC13A3 protein affects the localization of the compound (PMID 12397032)

Compound: 2,3-dimethylsuccinic acid (MeSH C033831)
